glutathione S-transferase
KEGG ortholog K00799
Symbol: GST, gst
EC: 2.5.1.18

[Reactions catalysed]
- RX + Glutathione <=> Halide + R-S-Glutathione (R03522)
- (1R,2S)-Naphthalene 1,2-oxide + Glutathione <=> (1R)-Hydroxy-(2R)-glutathionyl-1,2-dihydronaphthalene (R07002)
- (1S,2R)-Naphthalene 1,2-oxide + Glutathione <=> (1R)-Glutathionyl-(2R)-hydroxy-1,2-dihydronaphthalene (R07003)
- (1S,2R)-Naphthalene 1,2-oxide + Glutathione <=> (1S)-Hydroxy-(2S)-glutathionyl-1,2-dihydronaphthalene (R07004)
- 1-Nitronaphthalene-7,8-oxide + Glutathione <=> 1-Nitro-7-hydroxy-8-glutathionyl-7,8-dihydronaphthalene (R07023)
- 1-Nitronaphthalene-7,8-oxide + Glutathione <=> 1-Nitro-7-glutathionyl-8-hydroxy-7,8-dihydronaphthalene (R07024)
- 1-Nitronaphthalene-5,6-oxide + Glutathione <=> 1-Nitro-5-hydroxy-6-glutathionyl-5,6-dihydronaphthalene (R07025)
- 1-Nitronaphthalene-5,6-oxide + Glutathione <=> 1-Nitro-5-glutathionyl-6-hydroxy-5,6-dihydronaphthalene (R07026)
- Bromobenzene-3,4-oxide + Glutathione <=> 3,4-Dihydro-3-hydroxy-4-S-glutathionyl bromobenzene (R07069)
- Bromobenzene-2,3-oxide + Glutathione <=> 2,3-Dihydro-2-S-glutathionyl-3-hydroxy bromobenzene (R07070)
- Benzo[a]pyrene-4,5-oxide + Glutathione <=> 4,5-Dihydro-4-hydroxy-5-S-glutathionyl-benzo[a]pyrene (R07083)
- Benzo[a]pyrene-7,8-dihydrodiol + Glutathione <=> 7,8-Dihydro-7-hydroxy-8-S-glutathionyl-benzo[a]pyrene + H2O (R07084)
- 2,2-Dichloroacetaldehyde + Glutathione <=> S-(2,2-Dichloro-1-hydroxy)ethyl glutathione (R07091)
- 1,1-Dichloroethylene epoxide + Glutathione <=> 2-(S-Glutathionyl)acetyl chloride + Hydrochloric acid (R07092)
- Chloroacetyl chloride + Glutathione <=> S-(2-Chloroacetyl)glutathione + Hydrochloric acid (R07093)
- 2-(S-Glutathionyl)acetyl chloride + Glutathione <=> 2-(S-Glutathionyl)acetyl glutathione + Hydrochloric acid (R07094)
- Trichloroethene + Glutathione <=> S-(1,2-Dichlorovinyl)glutathione + Hydrochloric acid (R07100)
- 1,2-Dibromoethane + Glutathione + H+ <=> Glutathione episulfonium ion + 2 Hydrobromic acid (R07113)
- 2-Bromoacetaldehyde + Glutathione <=> S-(Formylmethyl)glutathione + Hydrobromic acid (R07116)
- Aldophosphamide + Glutathione <=> 4-Glutathionyl cyclophosphamide + H2O (R08280)
- Aflatoxin B1-exo-8,9-epoxide + Glutathione <=> Aflatoxin B1exo-8,9-epoxide-GSH (R09409)
- Hepatotoxins + Glutathione <=> R-S-Glutathione (R11905)

[Pathways]
- Glutathione metabolism (map00480)
- Metabolism of xenobiotics by cytochrome P450 (map00980)
- Drug metabolism - cytochrome P450 (map00982)
- Drug metabolism - other enzymes (map00983)
- Metabolic pathways (map01100)
- Platinum drug resistance (map01524)
- Longevity regulating pathway - worm (map04212)
- Pathways in cancer (map05200)
- Chemical carcinogenesis - DNA adducts (map05204)
- Chemical carcinogenesis - receptor activation (map05207)
- Chemical carcinogenesis - reactive oxygen species (map05208)
- Hepatocellular carcinoma (map05225)
- Fluid shear stress and atherosclerosis (map05418)

[Functional classification]
- KEGG Orthology (KO) > Brite Hierarchies > Protein families: signaling and cellular processes > Transporters
- Enzymes > 2. Transferases > 2.5  Transferring alkyl or aryl groups, other than methyl groups > 2.5.1  Transferring alkyl or aryl groups, other than methyl groups (only sub-subclass identified to date) > 2.5.1.18  glutathione transferase
- Transporters > Other transporters > Pores ion channels

[Genes in model organisms]
- Homo sapiens (human): GSTO2, GSTA5, GSTT4, GSTA1, GSTA2, GSTA3, GSTA4, GSTM1, GSTM2, GSTM3, GSTM4, GSTM5, GSTP1, GSTT1, GSTT2, MGST1, MGST2, MGST3, GSTT2B, GSTO1
- Mus musculus (house mouse): Gsta13, Gsta5, Gstt3, Gsta1, Gsta2, Gsta3, Gsta4, Gstm1, Gstm2, Gstm3, Gstm4, Gstm5, Gstm6, Gstt1, Gstt2, Gsto1, Mgst2, Mgst1, Mgst3, Gsto2, Gstm7, Gstt4
- Drosophila melanogaster (fruit fly): GstD1, GstD9, GstD4, GstE13, GstD5, GstT4, GstE12, GstT3, Mgstl, GstE10, GstE2, GstE3, GstE4, GstE5, GstE6, GstE7, GstE8, GstE9, GstD11, GstD10, GstT1, GstT2, CG33177, CG33178, gfzf, GstD2, GstD7, GstD3, GstD8, GstD6, GstE14, GstE1, GstE11, GstO1, GstO2, GstO3
- Caenorhabditis elegans (nematode): gsto-2, C02D5.4, gsto-1, gst-8, gst-7, gst-6, gst-44, gst-38, gst-24, gst-3, gst-2, gst-4, gst-5, gst-9, gst-36, W10C8.4, gst-20, gst-28, gst-39
- Saccharomyces cerevisiae (budding yeast): GTT1, URE2
- Arabidopsis thaliana (thale cress): GSTF7, GSTF6, GSTF5, GSTF4, GSTU18, ERD9, GSTU24, GSTU25, GSTU26, GSTU13, GSTU14, GSTF14, GSTU28, GSTU15, GSTU16, AT1G65820, GSTU12, GSTU11, GSTU10, GSTU23, GSTU22, GSTU21, GSTU20, GSTU19, GSTF3, GSTU7, GSTU6, GSTU5, GSTU4, GSTU3, GSTU2, GSTU1, GSTF9, GSTF10, GSTF8, GSTF11, GSTU8, GSTU27, GSTL2, ATGSTF13, GSTF2, GSTL1, GSTL3, GSTF12, GSTT1, GSTT3, GSTT2, GSTU9
- Escherichia coli K-12 MG1655: gstB, gstA, yfcF
- Rattus norvegicus (rat): Gsto1, Mgst1, Gsta1, Gsta2, Gstm1, Gstm2, Gstt1, Mgst3, Gstt2, Mgst2, Gstm5l, Gsta4, Gsto2, Gsta3l1, Gsta5, Gsta3, Mgst3l1, Gstt3, Gstm6, Gstm4, Gsta6, Gstm3, Gstm5, Gstt4, Gstm7
- Danio rerio (zebrafish): gsta.2, 137487349, gstm.1, gstt2, gstt1b, gsta.1, mgst3a, mgst1.2, gsto1, mgst1.1, gsto2, gstt1a, gstr, mgst3b, gstm.3, gstm.2, mgst2
- Schizosaccharomyces pombe (fission yeast): gst1, gst2, gst3
- Oryza sativa japonica (Japanese rice): 136353765, 4324574, 4325437, 4325642, 4325643, 4325704, 4325707, 4325709, B1039D07.2, 4325712, 4325715, 4325763, 4325764, 4325765, 4325766, 4325768, 4326483, 4326828, GST-II, 4331532, 4331533, 4331534, 4331535, GSTZ5, 4332456, 4333371, 4333555, 4333870, GST1, 4337814, 4338787, 4342499, 4343183, 4346877, 4347319, 4348461, 4348549, 4348924, 4349167, 4349169, 4349181, 4349185, 4349188, 4349190, 4349191, 4349192, 4349196, 4349197, 4349198, 4349200, 4349201, 4349202, 4349203, 4349204, 4349205, GSTU6, 4349210, 4349270, 4350808, 9268428, 9269614
- Pseudomonas aeruginosa PAO1: PA0473, PA1466, PA1655, PA1890, PA2813, PA2821, PA3035, PA4401
- Synechocystis sp. PCC 6803: gst, sll1147, gst1, sll1902

[Cross-references]
- RN: R03522 R07002 R07003 R07004 R07023 R07024 R07025 R07026 R07069 R07070 R07083 R07084 R07091 R07092 R07093 R07094 R07100 R07113 R07116 R08280 R09409 R11905
- COG: COG0625
- GO: 0004364
- TC: 1.A.12.2.2 1.A.12.3.2
